A drug

Properties:
Formula: C19H26NO. Br
Exact mass: 363.1198
Mol weight: 364.32

Efficacy:
Antitussive

This drug is Bibenzonium bromide (INN).
KEGG drug D07388
Also called: Sodobex (TN)

Classification:
Anatomical Therapeutic Chemical (ATC) classification > R RESPIRATORY SYSTEM > R05 COUGH AND COLD PREPARATIONS > R05D COUGH SUPPRESSANTS, EXCL. COMBINATIONS WITH EXPECTORANTS > R05DB Other cough suppressants > R05DB12 Bibenzonium bromide

Comment:
Quaternary ammonium compound
ATC code: R05DB12

Cross-references:
CAS: 15585-70-3
PubChem: 51091724
LigandBox: D07388
NIKKAJI: J243.840B
